CTCFL: pathway-derived functional interactions
Reactome functional interaction network. Organism: Homo sapiens.

- CTCFL acts on [expression control] ACVRL1, ATMIN, BRCA1, CAMTA2, CCNL2, CRLF3, CXXC1, HIRA, ITGB1BP1, KAT2B, KDM3B, KLF1, LYL1, MAP2K1, MAP2K7, MAP3K5, MAPK1, MEAF6, MYRF, NCOA4, NFE2L2, NR5A1, PAXBP1, PHF19, PPM1F, PRKAA1, PRPF6, SCAND1, STAT5A, ZIM2, ZNF212, ZNF280A, ZNF280B, ZNF398, ZNF425, ZNF554, ZSCAN12, ZSCAN25.
- CTCFL is acted on by [expression control] BHLHE40, CEBPB, CTCF, E2F6, EGR1, EP300, GTF2F1, HNF4A, HNF4G, JUND, MAFK, MAX, MYC, RAD21, RFX5, RXRA, SMARCB1, SMARCC1, SP1, TAL1, TCF7L2, TFAP2A, TFAP2C, USF1, USF2, ZBTB7A.